enoyl-[acyl-carrier-protein] reductase (NADPH, Si-specific)
Rhea reaction RHEA:22564

Enzyme classification: EC 1.3.1.10, enoyl-[acyl-carrier-protein] reductase (NADPH, Si-specific); EC 1.3.1.104, enoyl-[acyl-carrier-protein] reductase; EC 1.3.1.39, enoyl-[acyl-carrier-protein] reductase (NADPH, Re-specific)
Equation: a 2,3-saturated acyl-[ACP] + NADP(+) = a (2E)-enoyl-[ACP] + NADPH + H(+)
Left side:
- a 2,3-saturated acyl-[ACP]: GENERIC:9926; reactive part O-(S-(2,3-saturated)-acylpantetheine-4'-phosphoryl)-L-serine residue (CHEBI:78785)
- NADP(+) [NADP(3−)]: CHEBI:58349; formula C21H25N7O17P3, charge -3; SMILES NC(=O)c1ccc[n+]([C@@H]2O[C@H](COP(=O)([O-])OP(=O)([O-])OC[C@H]3O[C@@H](n4cnc5c(N)ncnc54)[C@H](OP(=O)([O-])[O-])[C@@H]3O)[C@@H](O)[C@H]2O)c1
Right side:
- a (2E)-enoyl-[ACP]: GENERIC:9925; reactive part O-(S-(2E)-enoylpantetheine-4'-phosphoryl)-L-serine residue (CHEBI:78784)
- NADPH [NADPH(4−)]: CHEBI:57783; formula C21H26N7O17P3, charge -4; SMILES NC(=O)C1=CN([C@@H]2O[C@H](COP(=O)([O-])OP(=O)([O-])OC[C@H]3O[C@@H](n4cnc5c(N)ncnc54)[C@H](OP(=O)([O-])[O-])[C@@H]3O)[C@@H](O)[C@H]2O)C=CC1
- H(+) [hydron]: CHEBI:15378; formula H, charge 1; SMILES [H+]
Reaction SMILES (left to right): *CCC(=O)SCCNC(=O)CCNC(=O)[C@H](O)C(C)(C)COP(=O)([O-])OC[C@H](N*)C(*)=O.NC(=O)C1=CC=C[N+]([C@@H]2O[C@H](COP(=O)([O-])OP(=O)([O-])OC[C@H]3O[C@@H](N4C=NC5=C4N=CN=C5N)[C@H](OP(=O)([O-])[O-])[C@@H]3O)[C@@H](O)[C@H]2O)=C1>>*/C=C/C(=O)SCCNC(=O)CCNC(=O)[C@H](O)C(C)(C)COP(=O)([O-])OC[C@H](N*)C(*)=O.NC(=O)C1=CN([C@@H]2O[C@H](COP(=O)([O-])OP(=O)([O-])OC[C@H]3O[C@@H](N4C=NC5=C4N=CN=C5N)[C@H](OP(=O)([O-])[O-])[C@@H]3O)[C@@H](O)[C@H]2O)C=CC1.[H+]
Status: approved, chemically balanced.
Gene Ontology function: GO:0141148 enoyl-[acyl-carrier-protein] reductase (NADPH) activity
Cross-references: EcoCyc ENOYL-ACP-REDUCT-NADPH-RXN; MetaCyc ENOYL-ACP-REDUCT-NADPH-RXN; KEGG R01404
General form of 1 reaction(s):
- (2E)-butenoyl-[ACP] + NADPH + H(+) = butanoyl-[ACP] + NADP(+) (RHEA:41812)

Enzymes curated in Swiss-Prot (29 proteins, 22 organisms):
- Bacillus subtilis (strain 168): fabL, Enoyl-[acyl-carrier-protein] reductase [NADPH] FabL (P71079; physiological direction right-to-left; experimental; PMID:11007778)
- Candida tropicalis (Yeast): ETR1, Enoyl-[acyl-carrier-protein] reductase 1, mitochondrial (Q8WZM3; curator inference; PMID:12890667); ETR2, Enoyl-[acyl-carrier-protein] reductase 2, mitochondrial (Q8WZM4; experimental; PMID:12890667)
- Homo sapiens (Human): FASN, Fatty acid synthase (P49327; physiological direction right-to-left; experimental; PMID:26851298, PMID:7567999, PMID:8962082, PMID:9356448); MECR, Enoyl-[acyl-carrier-protein] reductase, mitochondrial (Q9BV79; physiological direction right-to-left; curator inference; PMID:12654921, PMID:18479707)
- Staphylococcus aureus (strain NCTC 8325 / PS 47): fabI, Enoyl-[acyl-carrier-protein] reductase [NADPH] FabI (Q2FZQ3; experimental; PMID:18335995)
- Arabidopsis thaliana (Mouse-ear cress): At3g45770, Enoyl-[acyl-carrier-protein] reductase, mitochondrial (Q8LCU7; by similarity)
- Bos taurus (Bovine): FASN, Fatty acid synthase (Q71SP7; physiological direction right-to-left; curator inference; PMID:16772574); MECR, Enoyl-[acyl-carrier-protein] reductase, mitochondrial (Q7YS70; physiological direction right-to-left; curator inference; PMID:12654921)
- Caenorhabditis elegans: W09H1.5, Enoyl-[acyl-carrier-protein] reductase, mitochondrial (O45903; by similarity); mecr-2, Enoyl-[acyl-carrier-protein] reductase, mitochondrial (Q9XXC8; by similarity)
- Candida glabrata (strain ATCC 2001 / BCRC 20586 / JCM 3761 / NBRC 0622 / NRRL Y-65 / CBS 138) (Yeast) (Nakaseomyces glabratus): ETR1, Enoyl-[acyl-carrier-protein] reductase, mitochondrial (Q6FXN7; by similarity)
- Danio rerio (Zebrafish) (Brachydanio rerio): mecr, Enoyl-[acyl-carrier-protein] reductase, mitochondrial (Q6GQN8; by similarity)
- Debaryomyces hansenii (strain ATCC 36239 / CBS 767 / BCRC 21394 / JCM 1990 / NBRC 0083 / IGC 2968) (Yeast) (Torulaspora hansenii): ETR1, Enoyl-[acyl-carrier-protein] reductase 1, mitochondrial (Q6BLV6; by similarity); ETR2, Enoyl-[acyl-carrier-protein] reductase 2, mitochondrial (Q6BV30; by similarity)
- Dictyostelium discoideum (Social amoeba): mecr, Enoyl-[acyl-carrier-protein] reductase, mitochondrial (Q54YT4; by similarity)
- Drosophila melanogaster (Fruit fly): Mecr, Enoyl-[acyl-carrier-protein] reductase, mitochondrial (Q9V6U9; by similarity)
- Eremothecium gossypii (strain ATCC 10895 / CBS 109.51 / FGSC 9923 / NRRL Y-1056) (Yeast) (Ashbya gossypii): ETR1, Enoyl-[acyl-carrier-protein] reductase, mitochondrial (Q757U3; by similarity)
- Gallus gallus (Chicken): FASN, Fatty acid synthase (P12276; physiological direction right-to-left; curator inference; PMID:6654913)
- Kluyveromyces lactis (strain ATCC 8585 / CBS 2359 / DSM 70799 / NBRC 1267 / NRRL Y-1140 / WM37) (Yeast) (Candida sphaerica): ETR1, Enoyl-[acyl-carrier-protein] reductase, mitochondrial (Q6CIR6; by similarity)
- Mus musculus (Mouse): Fasn, Fatty acid synthase (P19096; physiological direction right-to-left; by similarity); Mecr, Enoyl-[acyl-carrier-protein] reductase, mitochondrial (Q9DCS3; physiological direction right-to-left; by similarity)
- Rattus norvegicus (Rat): Fasn, Fatty acid synthase (P12785; physiological direction right-to-left; curator inference; PMID:15715522, PMID:8250834, PMID:8756713); Mecr, Enoyl-[acyl-carrier-protein] reductase, mitochondrial (Q9Z311; physiological direction right-to-left; by similarity)
- Saccharomyces cerevisiae (strain ATCC 204508 / S288c) (Baker's yeast): ETR1, Enoyl-[acyl-carrier-protein] reductase, mitochondrial (P38071; curator inference; PMID:11509667, PMID:12614607)
- Schizosaccharomyces pombe (strain 972 / ATCC 24843) (Fission yeast): etr1, Enoyl-[acyl-carrier-protein] reductase, mitochondrial (Q10488; by similarity)
- Staphylococcus aureus (strain MRSA252): fabI, Enoyl-[acyl-carrier-protein] reductase [NADPH] FabI (Q6GI75)
- Xenopus tropicalis (Western clawed frog) (Silurana tropicalis): mecr, Enoyl-[acyl-carrier-protein] reductase, mitochondrial (Q28GQ2; by similarity)
- Yarrowia lipolytica (strain CLIB 122 / E 150) (Yeast) (Candida lipolytica): ETR1, Enoyl-[acyl-carrier-protein] reductase, mitochondrial (Q6CBE4; by similarity)

Literature: PMID:11007778, PMID:7567999, PMID:18335995, PMID:7021150, PMID:12890667, PMID:21185310, PMID:17329825, PMID:16215233, PMID:4394955, PMID:338601
